Organism: Bos taurus
Type: enzyme
General function: Involved in glutathione transferase activity

Associated metabolites:
Glutathione

Protein: Glutathione S-transferase (gene GSTA5, UniProt A5PJE0, BMDBP01268)